Organism: Homo sapiens
Location: Membrane; Multi-pass membrane protein
General function: Inorganic ion transport and metabolism
Specific function: May be involved in actively transporting phosphate into cells via Na(+) cotransport in the renal brush border membrane. Probably mediates 20-30% of the apical influx.
Domains: Na_Pi_cotrans (PF02690)

Associated metabolites:
Calcium

Gene Ontology:
Biological process: response to magnesium ion; cellular phosphate ion homeostasis; response to nutrient levels
Cellular component: integral to membrane; apical plasma membrane; brush border membrane; cytoplasmic vesicle
Component: membrane; cell part
Function: phosphate transmembrane transporter activity; inorganic anion transmembrane transporter activity; sodium-dependent phosphate transmembrane transporter activity; anion transmembrane transporter activity; ion transmembrane transporter activity; substrate-specific transmembrane transporter activity; transmembrane transporter activity; transporter activity
Molecular function: sodium-dependent phosphate transmembrane transporter activity; sodium:phosphate symporter activity
Process: inorganic anion transport; anion transport; ion transport; phosphate transport; transport; establishment of localization

References:
PMID 14702039, PMID 15164053, PMID 11880379, PMID 16358214, PMID 16358215

Protein: Sodium-dependent phosphate transport protein 2C (gene SLC34A3, UniProt Q8N130, HMDBP03079, locus 9q34); also called Na(+)-dependent phosphate cotransporter 2C, Na(+)/Pi cotransporter 2C, NaPi-2c, Sodium-phosphate transport protein 2C, Sodium/inorganic phosphate cotransporter IIC, Sodium/phosphate cotransporter 2C, Solute carrier family 34 member 3